EC 1.14.13.9: kynurenine 3-monooxygenase

Other names: kynurenine 3-hydroxylase
Class: Oxidoreductases (EC 1.-.-.-) > Acting on paired donors, with incorporation or reduction of molecular oxygen. The oxygen incorporated need not be derived from O2 (EC 1.14.-.-) > With NADH or NADPH as one donor, and incorporation of one atom of oxygen (EC 1.14.13.-)
Reaction catalysed:
- L-kynurenine + NADPH + O2 + H(+) = 3-hydroxy-L-kynurenine + NADP(+) + H2O
Rhea reactions: L-kynurenine + NADPH + O2 + H(+) = 3-hydroxy-L-kynurenine + NADP(+) + H2O (RHEA:20545)
Comments:
- Formerly EC 1.14.1.2 and EC 1.99.1.5.
Cofactors recorded on its proteins: FAD (55)
Pathways recorded on its proteins:
- Cofactor biosynthesis; NAD(+) biosynthesis; quinolinate from L-kynurenine (55)
- Secondary metabolite biosynthesis (1)
- Siderophore biosynthesis; quinolobactin biosynthesis (1)

Swiss-Prot proteins (55 in 53 organisms):
- Aedes aegypti (Yellowfever mosquito) (Culex aegypti): kh (Q86PM2)
- Anopheles gambiae (African malaria mosquito): kh (Q7Q6A7)
- Aspergillus candidus: acdD (A0A2I2F284)
- Aspergillus clavatus (strain ATCC 1007 / CBS 513.65 / DSM 816 / NCTC 3887 / NRRL 1 / QM 1276 / 107): bna4 (A1CT23)
- Aspergillus fischeri (strain ATCC 1020 / DSM 3700 / CBS 544.65 / FGSC A1164 / JCM 1740 / NRRL 181 / WB 181) (Neosartorya fischeri): bna4 (A1DMD5)
- Aspergillus fumigatus (strain ATCC MYA-4609 / CBS 101355 / FGSC A1100 / Af293) (Neosartorya fumigata): bna4 (Q4WN75)
- Aspergillus fumigatus (strain CBS 144.89 / FGSC A1163 / CEA10) (Neosartorya fumigata): bna4 (B0Y7C3)
- Aspergillus nidulans (strain FGSC A4 / ATCC 38163 / CBS 112.46 / NRRL 194 / M139) (Emericella nidulans): bna4 (Q5B2N0)
- Aspergillus niger (strain ATCC MYA-4892 / CBS 513.88 / FGSC A1513): bna4-1 (A2Q9N7), bna4-2 (A2QMH1), bna4-3 (A2QPD9)
- Aspergillus oryzae (strain ATCC 42149 / RIB 40) (Yellow koji mold): bna4 (Q2UPP1)
- Aspergillus terreus (strain NIH 2624 / FGSC A1156): bna4 (Q0CRI5)
- Caenorhabditis briggsae: kmo-1 (A8Y432)
- Caenorhabditis elegans: kmo-1 (Q21795)
- Candida albicans (strain SC5314 / ATCC MYA-2876) (Yeast): BNA4 (Q5A7M3)
- Chaetomium globosum (strain ATCC 6205 / CBS 148.51 / DSM 1962 / NBRC 6347 / NRRL 1970) (Soil fungus): BNA4 (Q2GQG8)
- Christiangramia forsetii (strain DSM 17595 / CGMCC 1.15422 / KT0803) (Gramella forsetii): kmo (A0M4X2)
- Cryptococcus deneoformans (strain B-3501A) (Cryptococcus neoformans var. neoformans serotype D): BNA4 (P0CO49)
- Cryptococcus deneoformans (strain JEC21 / ATCC MYA-565) (Cryptococcus neoformans var. neoformans serotype D): BNA4 (P0CO48)
- Cytophaga hutchinsonii (strain ATCC 33406 / DSM 1761 / CIP 103989 / NBRC 15051 / NCIMB 9469 / D465): kmo (Q11PP7)
- Danio rerio (Zebrafish) (Brachydanio rerio): kmo (Q1RLY6)
- Debaryomyces hansenii (strain ATCC 36239 / CBS 767 / BCRC 21394 / JCM 1990 / NBRC 0083 / IGC 2968) (Yeast) (Torulaspora hansenii): BNA4 (Q6BV21)
- Dictyostelium discoideum (Social amoeba): kmo (Q54RE8)
- Drosophila melanogaster (Fruit fly): cn (A1Z746)
- Drosophila willistoni (Fruit fly): cn (P0CU30)
- Eremothecium gossypii (strain ATCC 10895 / CBS 109.51 / FGSC 9923 / NRRL Y-1056) (Yeast) (Ashbya gossypii): BNA4 (Q751I2)
- Flavobacterium johnsoniae (strain ATCC 17061 / DSM 2064 / JCM 8514 / BCRC 14874 / CCUG 350202 / NBRC 14942 / NCIMB 11054 / UW101) (Cytophaga johnsonae): kmo (A5FMP6)
- Flavobacterium psychrophilum (strain ATCC 49511 / DSM 21280 / CIP 103535 / JIP02/86): kmo (A6H1P4)
- Homo sapiens (Human): KMO (O15229)
- Legionella pneumophila (strain Corby): kmo (A5IG23)
- Legionella pneumophila (strain Lens): kmo (Q5WY16)
- Mus musculus (Mouse): Kmo (Q91WN4)
- Mycosarcoma maydis (Corn smut fungus) (Ustilago maydis): BNA4 (Q4P0N0)
- Myxococcus xanthus (strain DK1622): kmo (Q1DDU6)
- Neurospora crassa (strain ATCC 24698 / 74-OR23-1A / CBS 708.71 / DSM 1257 / FGSC 987): nic-3 (Q7S3C9)
- Parastagonospora nodorum (strain SN15 / ATCC MYA-4574 / FGSC 10173) (Glume blotch fungus) (Phaeosphaeria nodorum): BNA4 (Q0V5K1)
- Pseudomonas fluorescens: kmo (Q84HF5)
- Rattus norvegicus (Rat): Kmo (O88867)
- Saccharomyces cerevisiae (strain ATCC 204508 / S288c) (Baker's yeast): BNA4 (P38169)
- Salinispora arenicola (strain CNS-205): kmo (A8LVF4)
- Salinispora tropica (strain ATCC BAA-916 / DSM 44818 / JCM 13857 / NBRC 105044 / CNB-440): kmo (A4XD40)
- Scheffersomyces stipitis (strain ATCC 58785 / CBS 6054 / NBRC 10063 / NRRL Y-11545) (Yeast) (Pichia stipitis): BNA4 (A3LNF8)
- Stenotrophomonas maltophilia (strain K279a): kmo (B2FL98)
- Sus scrofa (Pig): KMO (Q9MZS9)
- Xanthomonas campestris pv. campestris (strain 8004): kmo (Q4UT92)
- Xanthomonas campestris pv. campestris (strain ATCC 33913 / DSM 3586 / NCPPB 528 / LMG 568 / P 25): kmo (Q8PAD3)
- Xanthomonas campestris pv. campestris (strain B100): kmo (B0RV00)
- Xanthomonas citri pv. citri (strain 306): kmo (Q8PM34)
- Xanthomonas euvesicatoria pv. vesicatoria (strain 85-10) (Xanthomonas campestris pv. vesicatoria): kmo (Q3BV41)
- Xanthomonas oryzae pv. oryzae (strain KACC10331 / KXO85): kmo (Q5H038)
- Xanthomonas oryzae pv. oryzae (strain MAFF 311018): kmo (Q2P316)
- Xanthomonas oryzae pv. oryzae (strain PXO99A): kmo (B2SIT6)
- Xenopus tropicalis (Western clawed frog) (Silurana tropicalis): kmo (Q6DIZ8)
- Yarrowia lipolytica (strain CLIB 122 / E 150) (Yeast) (Candida lipolytica): BNA4 (Q6C9M8)
